One subsystem of iRC1080, a genome-scale metabolic model of Chlamydomonas reinhardtii: 2 reactions and 2 genes.

1. Mannosyl-oligosaccharide 1,2-alpha-mannosidase (asnglcnacglcnacman(man(manman)man)manmanman)
   Asn(-b1)GlcNAc(4-b1)GlcNAc(4-b1)Man[(6-a1)Man[(6-a1)Man(2-a1)Man](3-a1)Man(2-a1)Man](3-a1)Man(2-a1)Man(2-a1)Man + H2O => Asn(-b1)GlcNAc(4-b1)GlcNAc(4-b1)Man[(6-a1)Man[(6-a1)Man(2-a1)Man](3-a1)Man](3-a1)Man(2-a1)Man(2-a1)Man + D-Mannose  (cytosol)
   Genes: CRv4_Au5_s7_g14169_t1

2. GDP-mannose:glycolipid 1,6-alpha-D-mannosyltransferase (asnglcnacglcnacman(man(manman)man)man(man)manman)
   Asn(-b1)GlcNAc(4-b1)GlcNAc(4-b1)Man[(6-a1)Man[(6-a1)Man(2-a1)Man](3-a1)Man](3-a1)Man(2-a1)Man(2-a1)Man + GDP-D-mannose => Asn(-b1)GlcNAc(4-b1)GlcNAc(4-b1)Man[(6-a1)Man[(6-a1)Man(2-a1)Man](3-a1)Man](3-a1)Man[(6-a1)Man](2-a1)Man(2-a1)Man + GDP + H+  (cytosol)
   Genes: CRv4_Au5_s2_g9125_t1

Genes: CRv4_Au5_s2_g9125_t1, CRv4_Au5_s7_g14169_t1

Subsystem: High-mannose type N-glycan biosynthesis